Caspase-7 (CASP7, UniProt P55210)

Organism: Homo sapiens
Cofactors: Zinc
EC: 3.4.22.60

Function:
Involved in the activation cascade of caspases responsible for apoptosis execution. Cleaves and activates sterol regulatory element binding proteins (SREBPs). Proteolytically cleaves poly(ADP-ribose) polymerase (PARP) at a '216-Asp-|-Gly-217' bond. Overexpression promotes programmed cell death.

Reactions catalysed:
Cysteinylglycine + Water => L-Cysteine + Glycine
Methyl-S-Cysteinylglycine + Water => Methyl-S-cystein + Glycine
CAD protein => CAD-Topo II-HMG 1-HMG 2-H1

Reactions it takes part in:
Caspase-10 => Caspase-7

Regulation:
[Caspase-3:Caspase-7:Granzyme B] activates (+) [ICAD:CAD protein]
Caspase-7 activates (+) [ICAD:CAD protein]
Caspase-8 activates (+) Caspase-7
Caspase-10 activates (+) Caspase-7
Caspase-7 activates (+) Mitogen-activated protein kinase kinase kinase 1 with phosphate